MNXR178751: TRANS-RXNAVI-26433.ce.brachyexp.CPD-5582_CPD-5582

Reaction: sucralose [side 1] = sucralose [side 2]
Mass and charge balanced. Transport between compartments.

The same reaction in each source database:
- ModelSEED rxn29419 (TRANS-RXNAVI-26433.ce.brachyexp.CPD-5582_CPD-5582): Sucralose [outside] = Sucralose [inside]
